Cell Junctions;Golgi apparatus
Organism: Homo sapiens
Source: HPA subcellular, additional location

Members (2):
ESCO2, MLST8